# 3-hydroxyisobutyrate dehydrogenase
EC 1.1.1.31
Class: Oxidoreductases > Acting on the CH-OH group of donors > With NAD+ or NADP+ as acceptor
Systematic name: 3-hydroxy-2-methylpropanoate:NAD+ oxidoreductase
Also called: beta-hydroxyisobutyrate dehydrogenase

Reaction:
* 3-hydroxy-2-methylpropanoate + NAD+ = 2-methyl-3-oxopropanoate + NADH + H+

Reactions in KEGG:
* 3-Hydroxy-2-methylpropanoate + NAD+ <=> 2-Methyl-3-oxopropanoate + NADH + H+ (R02047)
* (S)-3-Hydroxyisobutyrate + NAD+ <=> (S)-Methylmalonate semialdehyde + NADH + H+ (R05066)

Substrates:
* 3-hydroxy-2-methylpropanoate; NAD+

Products:
* 2-methyl-3-oxopropanoate; NADH; H+

Pathways:
* Valine, leucine and isoleucine degradation (map00280)
* Metabolic pathways (map01100)

Orthologs:
* 3-hydroxyisobutyrate dehydrogenase (HIBADH, mmsB, K00020): human HIBADH; Arabidopsis AT1G71170, AT1G71180, AT4G29120
* 3-hydroxyisobutyrate/3-hydroxypropionate dehydrogenase (HPD1, K23146): Arabidopsis AT4G20930

History:
* EC 1.1.1.31 created 1961

References:
* ROBINSON WG and COON MJ. The purification and properties of beta-hydroxyisobutyric dehydrogenase. J Biol Chem 225:511-21 (1957) PMID:13416257
